Organism: Homo sapiens

Steps (the source gives no order):

(1) SARS-CoV-1 nsp1 binds to 40S ribosomal subunit
40S ribosomal complex + nsp1 => 40S ribosomal complex:nsp1
Compartment: cytosol
In expression studies, SARS-CoV-1 nonstructural protein (nsp1) induces degradation of host mRNAs and suppresses host translation (Kamitani et al, 2006). Host translational suppression, often detected in virus-infected cells, is an effective viral defensive strategy for suppressing host innate immune responses and freeing host translational machinery for viral-specific gene expression. Nsp1 binds tightly to 40S ribosomal subunits and inactivates them, preventing formation of the 80S complex and efficiently suppressing translation (Kamitani et al, 2009; Narayanan et al, 2015).
Although nsp1 induces endonucleolytic cleavage near the 5′UTR of the capped mRNA, SARS-CoV-1 mRNA is resistant to cleavage by nsp1 (Huang et al, 2011). Specifically, interaction of nsp1 with the 5′UTR, the leader sequence located in the 5′ ends of all of the viral mRNAs of SARS-CoV-1, confers resistance to the nsp1-mediated translational shutoff and enhances viral RNA replication (Tanaka et al, 2012). However, nsp1 does not possess any intrinsic nuclease activity and possibly, recruits a cellular endonuclease for inducing mRNA cleavage (Huang et al, 2011, Kamitani et al, 2009). The identity of this putative cellular endonuclease is still unknown (Narayanan et al, 2015). The nsp1-mediated cleavage of host mRNAs has not yet been well-established and therefore is not annotated here.
Where:
  40S ribosomal complex = complex of RPS13, RPS14, RPS7, RPS3, RPS20, RPS29, RPS18, RPS26, RPS19, RPS8, RPS12, RPS27A(77-156), RPS15A, RPS21, RPS28, FAU, RPS24, RPS6, RPS25, RPS4X,RPS4Y1,RPS4Y2, RPS9, RPS23, RPS5, RPS17, RPS16, RPS3A, RPS27,RPS27L, 18S rRNA (X03205), RPS15, RPSA, RPS11, RPS10, RPS2(1-293)
  RPS4X,RPS4Y1,RPS4Y2 = any of RPS4X, RPS4Y1, RPS4Y2
  RPS27,RPS27L = any of RPS27, RPS27L
  nsp1 = any of nsp1 (1a), nsp1 (rep)
  40S ribosomal complex:nsp1 = complex of 40S ribosomal complex, nsp1
PMID: 22174690, 22855488, 16912115, 23035226, 19838190, 25432065
Follows, from another pathway: nsp1-4 cleaves itself

(2) SARS-CoV-1 SUMO1-K62-p-S177-N dimer binds to HNRNPA1
SUMO1-K62-p-S177-N dimer + HNRNPA1(1-372) => HNRNPA1:SUMO1-K62-p-S177-Ncap dimer
Compartment: cytosol
Heterogeneous nuclear ribonucleoprotein A1 (HNRNPA1) is involved in the packaging of pre-mRNA into hnRNP particles and the transport of poly(A) mRNA from the nucleus to the cytoplasm. SARS-CoV-1 nucleocapsid protein (N), the most abundant protein in SARS infection, binds to HNRNPA1. It is unknown whether this affects host mRNA transport or viral transcription (Luo et al, 2005).
Where:
  SUMO1-K62-p-S177-N dimer = complex of 2 SUMO1-K62-ADPr-p-S177-N
  SUMO1-K62-ADPr-p-S177-N: with O-phospho-L-serine at 177, sumoylated lysine at 62, adenosine diphosphoribosyl (ADP-ribosyl) modified residue
  HNRNPA1:SUMO1-K62-p-S177-Ncap dimer = complex of SUMO1-K62-p-S177-N dimer, HNRNPA1(1-372)
PMID: 15862300
Follows, from another pathway: Dimerisation of nucleoprotein

(3) SARS-CoV-1 SUMO1-K62-p-S177-N dimer binds to EEF1A1
SUMO1-K62-p-S177-N dimer + EEF1A1 => EEF1A1:SUMO1-K62-p-S177-Ncap dimer
Compartment: cytosol
Elongation factor 1‑alpha 1 (EEF1A1), an abundant cellular protein, binds F-actin to modulate cytokinesis and functions in delivery of aminoacyl tRNAs to the ribosome in protein synthesis. In SARS‑CoV‑1‑infected cells, nucleocapsid protein (N), the most abundant viral protein, interacts with EEF1A1, causing its aggregation and disrupting these processes (Zhou et al, 2008).
Where:
  EEF1A1:SUMO1-K62-p-S177-Ncap dimer = complex of SUMO1-K62-p-S177-N dimer, EEF1A1
PMID: 18448518
Follows, from another pathway: Dimerisation of nucleoprotein

Participating genes (38): EEF1A1, FAU, HNRNPA1, RPS10, RPS11, RPS12, RPS13, RPS14, RPS15, RPS15A, RPS16, RPS17, RPS18, RPS19, RPS2, RPS20, RPS21, RPS23, RPS24, RPS25, RPS26, RPS27, RPS27A, RPS27L, RPS28, RPS29, RPS3, RPS3A, RPS4X, RPS4Y1, RPS4Y2, RPS5, RPS6, RPS7, RPS8, RPS9, RPSA, X03205
Severe acute respiratory syndrome-related coronavirus genes: 1a, N, rep

Pathway: SARS-CoV-1 modulates host translation machinery
Reactome R-HSA-9735869

Parent pathway: SARS-CoV-1-host interactions

Severe acute respiratory syndrome coronavirus type 1 (SARS-CoV-1) nonstructural protein 1 (nsp1) and nucleocapsid protein (N) disrupt mRNA translation upon SARS-CoV-1 infection in human cells.
PMID: 23035226, 18448518